One subsystem of iECD_1391, a genome-scale metabolic model of Escherichia coli BL21(DE3): 8 reactions and 4 genes.

reaction | equation | compartment | EC | gene rule | PMID
Glucosyltransferase I LPS R1 core synthesis | R1 glucosyl inner core oligosaccharide lipid A with laurate + UDPglucose -> R1 glucosyl glucosyl inner core oligosaccharide lipid A with laurate + H+ + UDP | cytosol | - | waaV [ECD_03480] | -
LPS heptose kinase II  LPS core synthesis | ATP + Heptosyl phospho heptosyl heptosyl kdo2 lipidA with laurate -> ADP + H+ + R1 inner core oligosaccharide lipid A E coli with laurate | cytosol | - | waaY [ECD_03482] | -
LPS heptose kinase II  LPS core synthesis | ATP + Heptosyl-phospho-heptosyl-heptosyl-kdo2-lipidA -> ADP + H+ + R1 inner core oligosaccharide lipid A E coli | cytosol | - | waaY [ECD_03482] | -
Glucosyltransferase I LPS R1 core synthesis | R1 glucosyl inner core oligosaccharide lipid A + UDPglucose -> R1 glucosyl glucosyl inner core oligosaccharide lipid A + H+ + UDP | cytosol | - | waaV [ECD_03480] | -
Galactosyltransferase I  LPS R1 core synthesis | R1 glucosyl glucosyl glucosyl inner core oligosaccharide lipid A with laurate + UDPgalactose -> R1 galactosyl glucosyl glucosyl glucosyl inner core oligosaccharide lipid A with laurate + H+ + UDP | cytosol | - | hycE [ECD_02571] | -
Galactosyltransferase II  LPS R1 core synthesis | R1 galactosyl glucosyl glucosyl glucosyl inner core oligosaccharide lipid A with laurate + UDPgalactose -> Core oligosaccharide lipid A with laurate + H+ + UDP | cytosol | - | waaW [ECD_03481] | -
Galactosyltransferase I  LPS R1 core synthesis | R1 glucosyl glucosyl glucosyl inner core oligosaccharide lipid A + UDPgalactose -> R1 galactosyl glucosyl glucosyl glucosyl inner core oligosaccharide lipid A + H+ + UDP | cytosol | - | hycE [ECD_02571] | -
Galactosyltransferase II  LPS R1 core synthesis | R1 galactosyl glucosyl glucosyl glucosyl inner core oligosaccharide lipid A + UDPgalactose -> Core oligosaccharide lipid A + H+ + UDP | cytosol | - | waaW [ECD_03481] | -

Subsystem: Lipopolysaccharide Biosynthesis,  Recycling